protein-disulfide reductase (glutathione)
EC 1.8.4.2
Class: Oxidoreductases > Acting on a sulfur group of donors > With a disulfide as acceptor
Systematic name: glutathione:protein-disulfide oxidoreductase
Also called: glutathione-insulin transhydrogenase; insulin reductase; reductase, protein disulfide (glutathione); protein disulfide transhydrogenase; glutathione-protein disulfide oxidoreductase; protein disulfide reductase (glutathione); GSH-insulin transhydrogenase; protein-disulfide interchange enzyme; protein-disulfide isomerase/oxidoreductase; thiol:protein-disulfide oxidoreductase; thiol-protein disulphide oxidoreductase

[Reaction]
  2 glutathione + protein-disulfide = glutathione-disulfide + protein-dithiol

[Reactions in KEGG]
  Insulin + 2 Glutathione <=> Reduced insulin + Glutathione disulfide (R02824)
  Protein dithiol + Glutathione disulfide <=> Protein disulfide + 2 Glutathione (R03915)

[Substrates]
  glutathione; protein disulfide

[Products]
  glutathione disulfide; protein dithiol

[Pathways]
  Glutathione metabolism (map00480)
  Metabolic pathways (map01100)

[Comment]
  Reduces insulin and some other proteins.

[Orthologs]
  protein-disulfide reductase (glutathione) (TXNDC12, K05360): human TXNDC12

[History]
  EC 1.8.4.2 created 1965

[References]
  KATZEN HM et al. Further studies on the properties of hepatic glutathione-insulin transhydro-genase. J Biol Chem 238:1006-11 (1963) PMID:14031343
  Kohnert K-D et al. Breakdown of exogenous insulin by Langerhans islets of the pancreas in vitro. Biochim Biophys Acta 338:68-77 (1974)
